ARHGEF28: pathway-derived functional interactions
Reactome functional interaction network. Organism: Homo sapiens.

- ARHGEF28 acts on [activation, catalysis] RHOA.
- ARHGEF28 acts on [catalysis] RHOB, RHOC.
- ARHGEF28 is acted on by [activation, same complex, shared input] PTK2.
- ARHGEF28 is acted on by [expression control] FOXA1, FOXA2.